Reaction: NADH + tetradecanedioyl-CoA + acetyl-CoA + H(+) + H2O2 = hexadecanedioyl-CoA + CoA + O2 + NAD(+) + H2O
Mass and charge balanced.

The same reaction in each source database:
- BiGG: Acetyl-CoA + Hydrogen peroxide + H+ + Nicotinamide adenine dinucleotide - reduced + Tetradecanedioyl Coenzyme A = Coenzyme A + H2O H2O + Nicotinamide adenine dinucleotide + O2 O2 + Hexadecanedioyl Coenzyme A
- VMH: Nicotinamide adenine dinucleotide + Coenzyme A + O2 + Water + hexadecanedioylcoa => h + Nicotinamide adenine dinucleotide - reduced + Acetyl-CoA + Hydrogen peroxide + tetradecanedioylcoa

Names: Fatty Acid Beta Oxidation (C16Dc->C14Dc), Peroxisomal

Source identifiers: BiGG FAOXC16DCC14DCx, VMH FAOXC16DCC14DCx
MetaNetX MNXR157365
